Reactions and enzymes of one metabolic pathway
- 2-epi-5-epi-valiolone synthase (EC 4.2.3.152): alpha-D-sedoheptulopyranose 7-phosphate = 2-epi-5-epi-valiolone + phosphate
   note: natural substrates
   ids: MetaCyc RXN-9140; BRENDA BR51246
- validoxylamine A glucosyltransferase (EC 2.4.1.338): UDP-alpha-D-glucose + validoxylamine A = UDP + validamycin A
   note: natural substrates
   ids: MetaCyc RXN-9148; BRENDA BR51706
-  (EC 1.1.1): valienone 7-phosphate + reduced two electron carrier = valienol 7-phosphate + oxidized electron carrier
   note: natural substrates, generic
   ids: MetaCyc RXN-17376
-  (EC 2.6.1.M1): L-glutamate + validone 7-phosphate = 2-oxoglutarate + validamine 7-phosphate
   note: natural substrates
   ids: MetaCyc RXN-17378
-  (EC 1.3.1): validone 7-phosphate + NAD+ = valienone 7-phosphate + NADH + H+
   note: natural substrates
   ids: MetaCyc RXN-9146
- 2-epi-5-epi-valiolone epimerase (EC 5.1.3.33): 2-epi-5-epi-valiolone = 5-epi-valiolone
   note: natural substrates
   ids: MetaCyc RXN-9141; BRENDA BR51250
- validamycin A dioxygenase (EC 1.14.11.52): validamycin A + 2-oxoglutarate + O2 = validamycin B + succinate + CO2
   note: natural substrates
   ids: MetaCyc RXN-17381; BRENDA BR51692
- no enzyme assigned: Valienol 7-phosphate <=> Valienol 1-phosphate
   note: natural substrates
   ids: MetaCyc RXN-17383
- validamine 7-phosphate valienyltransferase (EC 2.5.1.135): GDP-valienol + Validamine 7-phosphate <=> Validoxylamine A 7'-phosphate + GDP
   note: natural substrates
   ids: MetaCyc RXN-17379; BRENDA BR51891
- no enzyme assigned;  (EC 4.2.1): 5-epi-Valiolone <=> Valienone + H2O
   note: natural substrates
   ids: MetaCyc RXN-9142
- valienol-1-phosphate guanylyltransferase (EC 2.7.7.91): GTP + valienol 1-phosphate = diphosphate + GDP-valienol
   note: natural substrates
   ids: MetaCyc RXN-17377; BRENDA BR51761
- validoxylamine A 7'-phosphate phosphatase (EC 3.1.3.101): validoxylamine A 7'-phosphate + H2O = validoxylamine A + phosphate
   note: natural substrates
   ids: MetaCyc RXN-17380; BRENDA BR51715
- C7-cyclitol 7-kinase (EC 2.7.1.214): ATP + valienone = ADP + valienone 7-phosphate
   note: natural substrates
   ids: MetaCyc RXN-9144; BRENDA BR51758
Gene names in square brackets are Swiss-Prot proteins with that EC number.

Pathway: validamycin biosynthesis (MetaCyc pathway; reactions matched in BKMS-react)